A human disease entry

## Genes
* TBC1D7 (TBC1 domain family member 7)

## Pathways
* mTOR signaling pathway (hsa04150)

## Networks
* mTOR signaling (nt06522)

The disease described above: Autosomal recessive macrocephaly/megalencephaly syndrome
KEGG disease H02446
Category: Congenital malformation

Autosomal recessive macrocephaly/megalencephaly syndrome (MGCPH) is characterized by intellectual disability, macro crania, and megalencephaly. Mutations in TBC1D7 were reported in patients. TBC1D7 forms a complex with TSC1 and TSC2 that inhibits mTORC1 signaling and limits cell growth.

## Classification
* Human diseases in ICD-11 classification > 20 Developmental anomalies > Structural developmental anomalies primarily affecting one body system > Structural developmental anomalies of the nervous system > LA05  Cerebral structural developmental anomalies
* Pathway-based classification of diseases > Signal transduction > nt06522  mTOR signaling

## Cross-references
* ICD-11: LA05.1
* MeSH: D058627
* OMIM: 248000

## References
* Alfaiz AA et al. TBC1D7 mutations are associated with intellectual disability, macrocrania, patellar dislocation, and celiac disease. Hum Mutat 35:447-51 (2014) PMID:24515783 [TBC1D7]
* Capo-Chichi JM et al. Disruption of TBC1D7, a subunit of the TSC1-TSC2 protein complex, in intellectual disability and megalencephaly. J Med Genet 50:740-4 (2013) PMID:23687350 [TBC1D7]
